MNXR192629: 5-amino-6-(D-ribitylamino)uracil butanedionetransferase

Reaction: 2-hydroxy-3-oxobutyl phosphate (MNXM1102294) + 5-amino-6-(D-ribitylamino)uracil (MNXM1371813) = 6,7-dimethyl-8-(1-D-ribityl)lumazine (MNXM1364402) + 3 H(+) (MNXM1) + phosphate (MNXM9) + 2 H2O (WATER)
Mass and charge balanced.
Compounds:
- 2-hydroxy-3-oxobutyl phosphate (MNXM1102294; chebi:50606), C4H9O6P, charge 0, SMILES CC(=O)C(O)COP(=O)(O)O
- 5-amino-6-(D-ribitylamino)uracil (MNXM1371813; chebi:15934), C9H16N4O6, charge 0, SMILES NC1=C(NC[C@H](O)[C@H](O)[C@H](O)CO)NC(=O)NC1=O
- 6,7-dimethyl-8-(1-D-ribityl)lumazine (MNXM1364402; chebi:58201), C13H17N4O6, charge -1, SMILES CC1=C(C)N(C[C@H](O)[C@H](O)[C@H](O)CO)C2=NC(=O)[N-]C(=O)C2=N1
- H(+) (MNXM1; mnx:PROTON), H, charge 1, SMILES [H+]
- phosphate (MNXM9; chebi:43474), HO4P, charge -2, SMILES [H]OP(=O)([O-])[O-]
- H2O (WATER; mnx:WATER), H2O, charge 0, SMILES [H]O[H]
EC numbers: 2.5.1.78 (6,7-dimethyl-8-ribityllumazine synthase)

The same reaction in each source database:
- KEGG R04457 (5-amino-6-(D-ribitylamino)uracil butanedionetransferase): 5-Amino-6-(1-D-ribitylamino)uracil + L-3,4-Dihydroxybutan-2-one 4-phosphate <=> 6,7-Dimethyl-8-(D-ribityl)lumazine + 2 H2O + Orthophosphate
- SABIO-RK 8561: 4-(1-D-Ribitylamino)-5-amino-2,6-dihydroxypyrimidine + 3,4-Dihydroxy-2-butanone 4-phosphate = Phosphate + 2 H2O + 6,7-Dimethyl-8-(1-D-ribityl)lumazine
- VMH RBFSa: 3,4-dihydroxy-2-butanone 4-phosphate + 4-(1-D-Ribitylamino)-5-aminouracil => 2 Water + hydrogenphosphate + 6,7-Dimethyl-8-(1-D-ribityl)lumazine
